Organism: Pseudomonas aeruginosa PAO1
Location: Periplasm (Potential)
General function: Involved in transporter activity
Specific function: Part of a binding-protein-dependent transport system for taurine

## Metabolites
Adenosine triphosphate; ADP; Butanesulfonate; Hydrogen ion; Isethionic acid; Phosphate; Taurine; Water

## Gene Ontology
Component: cell part; outer membrane-bounded periplasmic space; periplasmic space
Function: binding; transporter activity
Process: establishment of localization; transport

Protein: Taurine-binding periplasmic protein (tauA, PA3938); also called Sulfate starvation-induced protein 1, SSI1